Target: N-Acylethanolamine acid amidase
Class: enzyme
Family: N-Acylethanolamine turnover
Genes: human NAAA; mouse Naaa; rat Naaa

Ligands:
S-OOPP (inhibitor, inhibition, selective; pIC50 6.4; rat; PMID 19926854)
ARN19702 (inhibitor, inhibition, selective; pIC50 6.6; human; PMID 27404798)
ARN726 (inhibitor, irreversible inhibition, selective; pIC50 7.6; human; PMID 25874594)
ARN726 (inhibitor, irreversible inhibition; pIC50 7.2; rat; PMID 25874594)
CCP (inhibitor, inhibition, selective; pIC50 5.3; human; PMID 14686878)
F215 (inhibitor, inhibition, selective; pIC50 8.1; human; PMID 29572189, 28802121)